Text mining of the figure suggests these Homo sapiens genes: SMAD2, SMAD3, FLCN, MC4R, MTOR

Caption: Primary cilium and autophagy in the regulation of cell fate. Shear stress in kidney epithelial cells (Green arrows) activates the folliculin (FLCN)/LKB1/AMPK/mTORC1 cascade to induce on one hand mitochondria biogenesis and on the other hand autophagy/lipophagy to regulate cell size and to produce fatty acids from lipid droplets (LDs) degradation, which will be used by mitochondria for ATP synthesis. This energy production favorizes the kidney epithelial cells metabolic reprogramming to control many activities, e.g., glucose reabsorption and gluconeogenesis. Stretch in trabecular meshwork cells (Purple arrows) activates the SMAD2/3 pathway and inhibits the Akt/PKB signaling, to positively regulate autophagy and control intraocular pressure homeostasis. Neuronal primary cilium (Red arrows) can regulate cell metabolism by the melanocortin 4 receptor (MC4R) or Insulin receptor (IR), which control cAMP production via type III adenylyl cyclase (ACE3) and Akt signaling, respectively. In embryonic stem cells (Blue arrows), a primary cilium-dependent inhibition of nuclear factor erythroid-related factor 2 (Nrf2) promotes their differentiation towards a neuroectodermal fate.
Paper: Autophagy and the primary cilium in cell metabolism: What’s upstream?. Aurore Claude-Taupin, et al. Front Cell Dev Biol. 2022;10:1046248. PMC9682156, F1
Pathway figure: Autophagy and the primary cilium in cell metabolism: What’s upstream?
